Egg chorion assembly enabled by prss59.1 Drer
GO-CAM causal activity model. Organism: Danio rerio.

Activities:
1. activity of prss59.1 [PMID 38281702]
   is causally upstream of or within egg chorion assembly [PMID 38281702]
Other statements:
- egg chorion assembly
- molecular_function
- prss59.1

Gene products: prss59.1